EC 3.4.23.38: plasmepsin I

Reaction catalysed:
- Hydrolysis of the 33-Phe-|-Leu-34 bond in the alpha-chain of hemoglobin, leading to denaturation of molecule
Other names: aspartic hemoglobinase I; PfAPG
Comments:
- Inhibited by pepstatin.
- Belongs to peptidase family A1.
Class: Hydrolases (EC 3.-.-.-) > Acting on peptide bonds (peptidases) (EC 3.4.-.-) > Aspartic endopeptidases (EC 3.4.23.-)

Swiss-Prot proteins (2 in 2 organisms):
- Plasmodium falciparum (isolate 3D7): PMI (Q7KQM4)
- Plasmodium falciparum (isolate HB3): PMI (P39898)
